Organism: Streptomyces coelicolor (strain ATCC BAA-471 / A3(2) / M145)

Sub-pathway: D-fructose 6-phosphate from N-acetylneuraminate
Step 5 of 5: Glucosamine-6-phosphate deaminase, gene nagB (SCO5236), UniProt Q9K487, EC 3.5.99.6
  alpha-D-glucosamine 6-phosphate + H2O = beta-D-fructose 6-phosphate + NH4(+) [RHEA:12172]
  Evidence for the pathway: by sequence model

Pathway: N-acetylneuraminate degradation (amino-sugar metabolism) in Streptomyces coelicolor (strain ATCC BAA-471 / A3(2) / M145).
